Pathway figure: Key role of sphingolipid metabolism in cancer: New therapeutic targets, diagnostic and prognostic values, and anti-tumor immunotherapy resistance
Paper: The key role of sphingolipid metabolism in cancer: New therapeutic targets, diagnostic and prognostic values, and anti-tumor immunotherapy resistance. Run-Ze Li, et al. Front Oncol. 2022;12:941643. PMC9364366, F1
Automatic matches of the figure's words to Homo sapiens gene names (unchecked): SMS, DES, CERK, GALC
Automatic matches of the figure's words to Mus musculus gene names (unchecked): Sms, Spt, Des, Cerk, Galc

Caption: Metabolic pathway of sphingolipids.
